Reaction: Nicotinamide + Hydroxylamine <-> NH3 + Nicotinoylhydroxamic acid (SABIO-RK)

Rhodococcus sp.: amidase (EC 3.5.1.4). Source: Acyl transfer activity of an amidase from Rhodococcus sp. strain R312: formation of a wide range of hydroxamic acids (PMID 9687439).
  - Hydroxylamine + Nicotinamide => NH3 + Nicotinoylhydroxamic acid; rate law Ping Pong Bi Bi; recombinant; pH 7, 22 °C; concentration(unknown compound) 0.00165 mg/ml, Km(Nicotinamide) 0.0003 M, Km(Hydroxylamine) 0.013 M, concentration(Hydroxylamine) 0.5 M, concentration(Nicotinamide) 0.1 M, kcat 8 s^-1